NIFK (nucleolar protein interacting with the FHA domain of MKI67)
Homo sapiens, PhosphoSitePlus regulatory sites

Protein type: Nucleolus; RNA-binding
UniProt: Q9BYG3

Modified sites with a known effect (2):
- T234 phosphorylation: TVDSQGPtPVCTPTF | domain hNIFK_binding | function: molecular association, regulation | protein binding: KI-67 (induced) | PMID 11342549; 16244663
- T238 phosphorylation: QGPTPVCtPTFLERR | domain hNIFK_binding | function: molecular association, regulation | protein binding: KI-67 (induced) | PMID 11342549
